Caption: The plant CoQ biosynthetic pathway.The plant-specific enzymes are shown in a green background. The B-ring of kaempferol contributes to the 4-HB pool. For 4-HB biosynthesis, 4-HB, 4-hydroxybenzoic acid; PAL, phenylalanine ammonia-lyase; C4H, cinnamate 4-hydroxylase; 4CL, 4-coumarate CoA ligase; CHS, chalcone synthase; CHI, chalcone isomerase; F3H, flavanone 3-hydroxylase; FLS, flavonol synthase; PXA1, peroxisomal ABC transporter one; and UGTs, uridine diphosphate glycosyltransferases. For the MVA pathway, HMG-CoA, 3-hydroxy-3-methylglutaryl-CoA; MVA, mevalonate; MVAP, mevalonate 5-phosphate; MVAPP, mevalonate diphosphate; IPP, isopentenyl diphosphate; DMAPP, dimethylallyl diphosphate; AACT, acetoacetyl-CoA thiolase; HMGS, 3-hydroxy-3-methylglutaryl-CoA synthase; HMGR, 3-hydroxy-3-methylglutaryl-CoA reductase; MK, mevalonate kinase; PMK, phosphomevalonate kinase; MDD, mevalonate diphosphate decarboxylase; and IDI, isopentenyl diphosphate isomerase. For the CoQ pathway in mitochondria, GPP, geranyl diphosphate; FPP, farnesyl diphosphate; GGPP, geranylgeranyl diphosphate; PPPP, polyprenyl-pyrophosphate; PPHB, polyprenyl-hydroxybenzoate; PPDHB, polyprenyl-dihydroxybenzoate; PPVA, polyprenyl-vanillic acid; DDMQ, demethoxy-demethyl-coenzyme Q; DMQ, demethoxy-coenzyme Q; and DMeQ, demethyl-coenzyme Q.
Paper: How plants synthesize coenzyme Q. Jing-Jing Xu, et al. Plant Commun. 2022 Sep 12;3(5):100341. PMC9483114, F1
Pathway figure: How plants synthesize coenzyme Q
